acyl-CoA:1-acyl-sn-glycerol-3-phosphate 2-O-acyltransferase
KEGG reaction R02241

## Equation
Phosphatidate + CoA <=> 1-Acyl-sn-glycerol 3-phosphate + Acyl-CoA

## Compounds
CoA (C00010, C21H36N7O16P3S)
Acyl-CoA (C00040, C22H35N7O17P3SR)
Phosphatidate (C00416, C5H7O8PR2)
1-Acyl-sn-glycerol 3-phosphate (C00681, C4H8O7PR)

## Substrate-product pairs
CoA / Acyl-CoA (RC00004)
Phosphatidate / 1-Acyl-sn-glycerol 3-phosphate (RC00037)

## Pathways
Glycerolipid metabolism (map00561)
Glycerophospholipid metabolism (map00564)
Metabolic pathways (map01100)
Biosynthesis of secondary metabolites (map01110)

## Modules
Triacylglycerol biosynthesis (M00089)

## Enzymes
1-acylglycerol-3-phosphate O-acyltransferase (EC 2.3.1.51)

## Orthologs
1-acyl-sn-glycerol-3-phosphate acyltransferase (plsC, K00655): Arabidopsis ATS2; E. coli plsC
lysophosphatidate acyltransferase (AGPAT1_2, K13509): human AGPAT1, AGPAT2; budding yeast SLC1
lysocardiolipin and lysophospholipid acyltransferase (LCLAT1, AGPAT8, K13513): human LCLAT1; Arabidopsis LPAT4, LPAT5
lysophospholipid acyltransferase 1/2 (MBOAT1_2, K13517): human MBOAT2, MBOAT1
lysophospholipid acyltransferase (LPT1, ALE1, K13519): budding yeast ALE1; Arabidopsis LPLAT1, LPLAT2
lysophosphatidic acid acyltransferase / lysophosphatidylinositol acyltransferase (AGPAT3_4, K13523): human AGPAT3, AGPAT4; Arabidopsis LPAT3, LPAT2
TAG lipase / steryl ester hydrolase / phospholipase A2 / LPA acyltransferase (TGL4, K14674): budding yeast TGL4, TGL5; Arabidopsis SDP1-LIKE, SDP1
lysophosphatidiate acyltransferase (AGPAT5, K19007): human AGPAT5
1-acylglycerol-3-phosphate O-acyltransferase (LOA1, K22831): budding yeast LOA1

## Cross-references
RHEA: 19712
